Pathway figure: Mechanism of action 24-SMT: Inhibition of ergostrol biosyntetise with the enzyme 24-SMT occurs in several forms
Paper: Unraveling the importance of molecules of natural origin in antifungal drug development through targeting ergosterol biosynthesis pathway. Fatemehsadat Jamzivar, et al. Iran J Microbiol. 2019 Dec;11(6):448-459. PMC7048963, Fig. 5

Caption: The mechanism of action 24-SMT: Inhibition of ergostrol biosyntetise with the enzyme 24-SMT occurs in several forms
